EC 2.7.1.91: sphinganine kinase (BRENDA) (part 6 of 11)
Reaction: ATP + sphinganine = ADP + sphinganine 1-phosphate
Localisation in Homo sapiens: cytoplasm [Stoffel 1973b, Huwiler 2006]; soluble [Stoffel 1973b]; nucleus (both nuclear envelope and nucleoplasm) [Kleuser 2001]; cytosol [Meacci 2004, Kee 2005, Billich 2003, Leclerq 2006, Taha 2006b, Kusner 2007]; Golgi apparatus [Meacci 2004]; membrane [Meacci 2004, Baker 2013]; plasma membrane [Meacci 2004, Kee 2005, Leclerq 2006, Nishino 2019]; extracellular [Kee 2005]; subcellular localization depends on the tissue type [Kee 2005]; nucleus [Kee 2005, Huwiler 2006, Leclerq 2006, Taha 2006b]; membrane (subcellular localization depends on the tissue type) [Baumruker 2005]; nucleus (isozyme SPHK2) [Baumruker 2005]; soluble (subcellular localization depends on the tissue type) [Baumruker 2005]; membrane (deleting the N-terminal domain with residues 1-175 reduces Sphk2 membrane localisation in cells) [Don 2009]; cytoplasm (SPHK2 is expressed in and around the nucleus and transferred to the cytoplasm and cell surface by the administration of epidermal growth factor, associated with the increased expression of sphingosine 1-phosphate) [Kamada 2009]; nucleus (SPHK2 is expressed in and around the nucleus and transferred to the cytoplasm and cell surface by the administration of epidermal growth factor, associated with the increased expression of sphingosine 1-phosphate) [Kamada 2009]; isozyme hSK1 lacks the nuclear localization R88-R93 and export signal sequences, in contrast to isozyme hSK2. Threonine 54 and asparagine 89 are required for the specific increase in affinity of hSK1 with vesicles comprised of phosphatidylcholine and phosphatidylserine over those comprised of phosphatidylcholine and phosphatidylglycerol. Mutants T54A and N89A lose selective binding to POPC/POPS over POPC/POPG, whereas the S168A mutant maintain the selectivity shown by WT [Baker 2013]; nucleus (isozyme SK2 possess (and isozyme SK1 lacks) nuclear localization R88-R93 and export signal sequences L380-L389 that help to define subcellular localization and function) [Baker 2013]; cytoplasm (isozyme SphK1 is mostly in the cytoplasm and migrates to the plasma membrane upon phosphorylation) [Patwardhan 2015]; nucleus (isozyme SphK2 localizes in the nucleus) [Patwardhan 2015]; plasma membrane (isozyme SphK1 is mostly in the cytoplasm and migrates to the plasma membrane upon phosphorylation) [Patwardhan 2015]; cytoplasm (isoform SphK1) [Worrell 2019]; nucleus (isoform SphK2) [Worrell 2019]
Source tissue in Homo sapiens: thrombocyte (platelets) [Stoffel 1973a, Murate 2001]; thrombocyte [Stoffel 1973b]; placenta [Pitson 2000]; brain [Murate 2001, Cuvillier 2007]; kidney [Murate 2001, Kee 2005, Cuvillier 2007]; tissue distribution [Murate 2001, Melendez 2000, Nava 2000]; platelet [Kim 2005, Taha 2006b]; blood platelet [Kee 2005]; brain (white matter, cerebellum, cerebrum, red nucleus, cerebral peduncle) [Kee 2005]; cerebellum [Kee 2005]; cerebrum [Kee 2005]; endothelium [Kee 2005]; heart [Kee 2005]; leukocyte (of peripheral blood) [Kee 2005]; liver [Kee 2005]; lung [Kee 2005, Cuvillier 2007]; megacaryocyte [Kee 2005]; isozyme tissue distribution [Kee 2005]; neutrophil [Kee 2005]; spleen [Kee 2005]; thymus [Kee 2005]; blood platelet (secretion of sphinganine 1-phosphate) [Baumruker 2005]; mast cell (secretion of sphinganine 1-phosphate) [Baumruker 2005]; monocyte (secretion of sphinganine 1-phosphate) [Baumruker 2005]; blood (higher activity of isozyme SPHK1, low activity of isozyme SPHK2) [Billich 2003]; endothelial cell [Billich 2003, Li 2008a]; lung fibroblast [Kono 2007]; WI-38 cell [Kono 2007]; breast [Cuvillier 2007, Erez-Roman 2010]; breast cancer cell [Cuvillier 2007]; cervical carcinoma cell [Cuvillier 2007]; colon [Cuvillier 2007, Kawamori 2009]; colonic cancer cell [Cuvillier 2007, Kohno 2006, Kawamori 2009]; fibroblast [Cuvillier 2007]; gastric cancer cell [Cuvillier 2007]; hepatoma cell [Cuvillier 2007, Ma 2007]; leukemia cell [Cuvillier 2007, Sobue 2008a]; lung cancer cell [Cuvillier 2007]; MCF-7 cell [Cuvillier 2007, Doell 2007, Taha 2006a, Sukocheva 2009, Lim 2011]; melanoma cell [Cuvillier 2007, Imbert 2020]; neuroblastoma cell [Cuvillier 2007]; ovary [Cuvillier 2007]; pancreatic cancer cell [Cuvillier 2007]; prostate adenocarcinoma cell [Cuvillier 2007]; rectum [Cuvillier 2007]; small intestine [Cuvillier 2007]; stomach [Cuvillier 2007]; uterus [Cuvillier 2007]; PC-3 cell [Akao 2006, Ader 2008, Sauer 2009, Pchejetski 2008, Cho 2011]; prostate cancer cell [Akao 2006]; EAhy 926 cell [Huwiler 2006]; coronary artery smooth muscle cell [Francy 2007]; myotube [Ma 2007]; SMMC-7721 cell [Ma 2007]; A-549 cell [Taha 2006a, Ader 2008, Billich 2009, Schnitzer 2009, Adada 2013]; HeLa cell [Taha 2006a, Don 2007, Adada 2013]; brain tumor cell [Leclerq 2006]; JURKAT cell [Don 2007, Gude 2008, Sobue 2008a]; macrophage [Kusner 2007]; THP-1 cell [Kusner 2007, Gude 2008]; glioblastoma cell [Radeff-Huang 2007]; monocyte [Zhi 2006]; HEK-293 cell [Paugh 2008a]
Source tissue in Homo sapiens: U-373MG cell (epidermal growth factor regulates plasminogen activator inhibitor-1 by a pathway involving c-Src, PKCdelta, and sphingosine kinase 1 in glioblastoma cells) [Paugh 2008b]; U-937 cell (N,N-dimethyl-D-erythro-sphingosine induces apoptotic cell death via modulation of mitochondrial membrane potential, c-Jun N-terminal protein kinase, p38 MAP kinase, extracellular signal-regulated kinase, and Akt kinase, but not through inhibition of sphingosine kinase or protein -kinase C in U937 cells) [Kim 2008]; prostate adenocarcinoma cell (sphingolipids and the sphingosine kinase inhibitor, SKI II, induce BCL-2-independent apoptosis in human prostatic adenocarcinoma cells) [Leroux 2007]; HUVEC cell [Gamble 2009, Li 2008a, Yan 2008, Billich 2009]; endothelial cell (vascular and aorta endothelial cell) [Hayashi 2009]; commercial preparation [Xiang 2009]; mesothelium [Guo 2008]; RCC-10 cell [Ader 2008]; SUM-159PT cell [Ader 2008]; U-87MG cell [Ader 2008, Li 2008b]; LN-229 cell [Kapitonov 2009]; U-373MG cell [Kapitonov 2009, Anelli 2008, Paugh 2009]; A-172 cell [Li 2008b]; LN-235 cell [Li 2008b]; LN-382 cell [Li 2008b]; LN-444 cell [Li 2008b]; LN-464 cell [Li 2008b]; SNB-19 cell [Li 2008b]; T-98G cell [Li 2008b]; AGS cell [Li 2009]; MGC-803 cell [Li 2009]; MKN-28 cell [Li 2009]; MKN-45 cell [Li 2009]; SGC-7901 cell [Li 2009]; ML-1 cell (follicular thyroid cell) [Bergelin 2009]; U-937 cell [Gude 2008, Sobue 2008a, Patwardhan 2015]; MCF-7 cell (use in mouse xenograft model) [Weigert 2009]; DU-145 cell [Sauer 2009]; BALL-1 cell [Sobue 2008a]; CMK-86 cell [Sobue 2008a]; HEL cell [Sobue 2008a]; HL-60 cell [Sobue 2008a]; K-562 cell [Sobue 2008a]; KOPT-K1 cell [Sobue 2008a]; KU-812 cell [Sobue 2008a]; leukemia cell line (CMK-115) [Sobue 2008a]; NALL-1 cell [Sobue 2008a]; NALM-17 cell [Sobue 2008a]; NB-4 cell [Sobue 2008a]; RPMI-8402 cell [Sobue 2008a]; THP-6 cell [Sobue 2008a]; HaCaT cell [Hong 2008]; podocyte (podocyte cell line) [Ren 2009]; LNCaP cell [Pchejetski 2008, Dayon 2009, Cho 2011]; OE-33 cell [Miller 2008]; SEG-1 cell [Miller 2008]; A7 cell [Maceyka 2008]; melanoma cell line [Maceyka 2008]; fibroblast (SPHK2 is expressed in the synovial fibroblasts of the synovial tissues obtained from the knee joints of rheumatiod patients. In the cultured synovial fibroblasts from these patients, SPHK2 is more highly expressed than that in the human macrophage cell line, THP-1 and human dermal fibroblasts. SPHK2 is expressed in and around the nucleus and transferred to the cytoplasm and cell surface by the administration of epidermal growth factor, associated with the increased expression of sphingosine 1-phosphate. A sphingosine analogue, FTY720, which is activated by phosphorylation specifically by SPHK2, mediates apoptotic signaling of the cultured synovial fibroblasts) [Kamada 2009]
Source tissue in Homo sapiens: THP-1 cell (in the cultured synovial fibroblasts from rheumatoid arthritis patients, SPHK2 is more highly expressed than in the human macrophage cell line, THP-1 and human dermal fibroblasts) [Kamada 2009]; LNCAP-C4-2B cell [Dayon 2009]; epithelial cell (in bronchial epithelial cells, SphK1 and MUC5AC expression is increased by IL-13 treatment at both protein and mRNA levels, whereas SphK2 expression is not changed) [Kono 2010]; natural killer cell (the majority of NK cells analyzed have very low sphingosine 1-phosphate phosphatase activity in comparison to sphingosine kinase activity, the majority of cells do not convert sphingosine 1-phosphate to any other detectable compound) [Dickinson 2015]; U-251MG cell [Tangadanchu 2020]
Post-translational modification in Homo sapiens: phosphoprotein (isozyme SPHK1 is phosphorylated at Ser225 by extracellular signal-regulated kinases 1 and 2, i.e. ERK1 and 2, and by cyclin dependent kinase 2, i.e. CDK2, recombinant isozyme SPHK1 in HEK293 cells is phosphorylated by ERK1 after stimulation with TNF-alpha, mechanism, overview, phosphorylation activates the enzyme by up to 14fold) [Baumruker 2005]; phosphoprotein (phosphorylation of S225 results in a 14fold increase in SK1 activity arising from a 13.6fold increase in kcat) [Baker 2013]; phosphoprotein (isozyme SphK1 migrates to the plasma membrane upon phosphorylation) [Patwardhan 2015]; phosphoprotein (the translocation and activity of isoform SphK1 are regulated by its phosphorylation of Ser225) [Nishino 2019]
Variants in Homo sapiens: deletion mutants in highly conserved regions, truncation mutants [Pitson 2002]; G113A increased catalytic activity [Pitson 2001]; H121E (reduced activity by 20%) [Taha 2006a]; H122A (the mutation reduces cleavage by cathepsin B at the mutation site, reduced activity by 60%) [Taha 2006a]; N121E (the mutation reduces cleavage by cathepsin B at the mutation site, reduced activity by 20%) [Taha 2006a]; Y123A (reduced activity by 40%) [Taha 2006a]; G82D (catalytically inactive mutant) [Kusner 2007]; S225A (the mutation prevents ERK1/2-mediated phosphorylation and membrane localization of SK1) [Kusner 2007]; isoform SphK2 contains a lipid binding domain at the N-terminal residues 1-175, a region of sequence that is absent in Sphk1. Deleting the N-terminal domain reduces Sphk2 membrane localisation in cells [Don 2009]; G82D (dominant-negative SK1 mutant, removes the capacity of Ang-1 to inhibit endothelial cell permeability) [Li 2008a]; S225A (transfection with S225A, a nonphosphorylatable mutant of SK1, inhibits basal leakiness, and both S225A and a dominant-negative SK1 mutant remove the capacity of Ang-1 to inhibit endothelial cell permeability) [Li 2008a]; G82D (dominant-negative SK1mutant, displays substantially attenuated 11,12-epoxy-(5Z,8Z,14Z)-eicosatrienoic acid-induced endothelial cell proliferation, migration, and tube formation in vitro and Matrigel plug angiogenesis in vivo) [Yan 2008]; G82D (over-expression inhibits the TNF-induced vascular cell adhesion molecule VCAM-1 and E selectin and inhibits PMN adhesion) [Limaye 2009b]; deletion of 21 amino acids from the COOH-terminus of isoform SphK1, expression of residues 1-363, results in about 2.2fold increase in catalytic activity relative to wild-type SphK1, which is independent of the phosphorylation state of Serine 225 and stimulation by phorbol-12,13-myristic acid. HEK-293 cells stably expressing the truncated protein exhibit enhanced cell growth under serum-deprived cell culture conditions. A further truncated mutant, residues 1-315, displays about 20% of wild-type activity [Hengst 2010]; D176N (site-directed mutagenesis, the mutant shows reduced activity compared to the wild-type) [Baker 2013]; D176N/D178N (site-directed mutagenesis, the mutant shows 90% reduced activity compared to the wild-type) [Baker 2013]; D176N/E180Q (site-directed mutagenesis, the mutant shows 90% reduced activity compared to the wild-type) [Baker 2013]; D89A (site-directed mutagenesis, the mutation significantly reduces the preferred binding to plasma over nuclear membrane) [Baker 2013]
Variants in Homo sapiens: E180Q (site-directed mutagenesis, the mutant shows reduced activity compared to the wild-type) [Baker 2013]; E182Q (site-directed mutagenesis, the mutant shows reduced activity compared to the wild-type) [Baker 2013]; F197A (site-directed mutagenesis, the mutant shows 25% reduced activity compared to the wild-type) [Baker 2013]; F197A/L198Q (site-directed mutagenesis, the mutant shows 25% reduced activity compared to the wild-type) [Baker 2013]; F303H (site-directed mutagenesis, the mutant shows 95% reduced activity compared to the wild-type) [Baker 2013]; F303H (site-directed mutagenesis, the mutant shows highly reduced activity compared to the wild-type) [Baker 2013]; G111A (site-directed mutagenesis, the mutant is catalytically inactive) [Baker 2013]; G111D (site-directed mutagenesis, the mutant is catalytically inactive) [Baker 2013]; G113A (site-directed mutagenesis, the mutant shows reduced activity compared to the wild-type) [Baker 2013]; G113D (site-directed mutagenesis, the mutant is catalytically inactive) [Baker 2013]; G212E (site-directed mutagenesis, the mutant is catalytically inactive) [Baker 2013]; G212E/L218A (site-directed mutagenesis, the mutant is catalytically inactive) [Baker 2013]; G26A (site-directed mutagenesis, the mutant shows unaltered kinetics compared to the wild-type) [Baker 2013]; G26D (site-directed mutagenesis, the mutant is catalytically inactive) [Baker 2013]; G80A (site-directed mutagenesis, the mutant is catalytically inactive) [Baker 2013]; G80D (site-directed mutagenesis, the mutant is catalytically inactive) [Baker 2013]; G82A (site-directed mutagenesis, the mutant shows a 44.7fold increase in Km compared to the wild-type) [Baker 2013]; G82D (site-directed mutagenesis, the mutant is catalytically inactive) [Baker 2013]; K103A (site-directed mutagenesis, the mutant is catalytically inactive) [Baker 2013]; K103R (site-directed mutagenesis, the mutant shows reduced activity compared to the wild-type) [Baker 2013]; K27A (site-directed mutagenesis, the mutant shows unaltered kinetics compared to the wild-type) [Baker 2013]; K29A (site-directed mutagenesis, the mutant shows unaltered kinetics compared to the wild-type) [Baker 2013]; L134Q (site-directed mutagenesis, the mutant is inactive) [Baker 2013]; L134Q (site-directed mutagenesis, the mutant shows highly reduced activity compared to the wild-type) [Baker 2013]; L147Q (site-directed mutagenesis, the mutant shows reduced activity compared to the wild-type) [Baker 2013]
Variants in Homo sapiens: L147Q (site-directed mutagenesis, the mutant shows 75% reduced activity compared to the wild-type) [Baker 2013]; L153Q (site-directed mutagenesis, the mutant shows reduced activity compared to the wild-type) [Baker 2013]; L153Q (site-directed mutagenesis, the mutant shows 25% reduced activity compared to the wild-type) [Baker 2013]; L187Q (site-directed mutagenesis, the mutant shows 95% reduced activity compared to the wild-type) [Baker 2013]; L194Q (site-directed mutagenesis, the mutant shows 75% reduced activity compared to the wild-type) [Baker 2013]; L198Q (site-directed mutagenesis, the mutant shows 25% reduced activity compared to the wild-type) [Baker 2013]; L200Q (site-directed mutagenesis, the mutant shows 95% reduced activity compared to the wild-type) [Baker 2013]; L200Q (site-directed mutagenesis, the mutant shows highly reduced activity compared to the wild-type) [Baker 2013]; L218A (site-directed mutagenesis, the mutant shows about 38% of wild-type activity) [Baker 2013]; construction of catalytically inactive deletion mutants DELTA1226 and DELTA226-619 [Baker 2013]; deletion of any one of the conserved domains hSK1DELTA17-36, hSK1DELTA72-96, hSK1DELTA107-119, hSK1DELTA165-198, or hSK1DELTA338-344 results in loss of interaction with calcium-loaded, sepharose-bound calmodulin, presumably due to improper protein folding, and sphingosine kinase activity. Truncation of the C-terminal 41 residues (hSK1DELTA344-384) also results in misfolded, inactive protein. In contrast, deletion of 17 residues (hSK1 DELTA368-384) yields a protein with affinity for calcium-calmodulin with activity equivalent to the wild-type enzyme. Deletion of 21 residues from the C-terminus (hSK1DELTA364-384) results in a protein that is constitutively and 2.2times more active than the wild-type. No significant change enzyme affinity for ATP but a slightly higher Vmax of 1.3fold are observed. Construction of mutations in domain 4 focusing primarily on SPH and calcium-calmodulin/CIB1 interactions [Baker 2013]; N89A (site-directed mutagenesis, the mutant loses 50% activity compared to the wild-type, and loses selective binding to vesicles comprised of phosphatidylcholine and phosphatidylserine over those comprised of phosphatidylcholine and phosphatidylglycerol) [Baker 2013]; R185A/R186A (site-directed mutagenesis, the mutant shows 75% reduced activity compared to the wild-type) [Baker 2013]; S168A (site-directed mutagenesis, the mutant maintains the selectivity of selective binding to vesicles comprised of phosphatidylcholine and phosphatidylserine over those comprised of phosphatidylcholine and phosphatidylglycerol, as shown by the wild-type) [Baker 2013]

References:
[Stoffel 1973a] Stoffel, W.; Heimann, G.; Hellenbroich, B. Sphingosine kinase in blood platelets (1973), Hoppe-Seyler's Z. Physiol. Chem., 354, 562-566.
[Stoffel 1973b] Stoffel, W.; Hellenbroich, B.; Heimann, G. Properties and specificities of sphingosine kinase from blood platelets (1973), Hoppe-Seyler's Z. Physiol. Chem., 354, 1311-1316.
[Pitson 2000] Pitson, S.M.; D'Andrea R.J.; Vandeleur, L.; Moretti, P.A.; Xia, P.; Gamble, J.R.; Vadas, M.A.; Wattenberg, B.W. Human sphingosine kinase: purification, molecular cloning and characterization of the native and recombinant enzymes (2000), Biochem. J., 350, 429-441.
[Pitson 2002] Pitson, S.M.; Moretti, P.A.B.; Zebol, J.R.; Zareie, R.; Derian, C.K.; Darrow, A.L.; Qi, J.; D'Andrea, R.J.; Bagley, C.J.; Vadas, M.A.; Wattenberg, B.W. The nucleotide-binding site of human sphingosine kinase 1 (2002), J. Biol. Chem., 277, 49545-49553.
[Kleuser 2001] Kleuser, B.; Maceyka, M.; Milstien, S.; Spiegel, S. Stimulation of nuclear sphingosine kinase activity by platelet-derived growth factor (2001), FEBS Lett., 503, 85-90.
[Murate 2001] Murate, T.; Banno, Y.; Koizumi, K.T.; Watanabe, K.; Mori, N.; Wada, A.; Igarashi, Y.; Takagi, A.; Kojima, T.; Asano, H.; Akao, Y.; Yoshida, S.; Saito, H.; Nozawa, Y. Cell type-specific localization of sphingosine kinase 1a in human tissues (2001), J. Histochem. Cytochem., 49, 845-855.
[Melendez 2000] Melendez, A.J.; Carlos-Dias, E.; Gosink, M.; Allen, J.M.; Takacs, L. Human sphingosine kinase: molecular cloning, functional characterization and tissue distribution (2000), Gene, 251, 19-26.
[Nava 2000] Nava, V.E.; Lacana, E.; Poulton, S.; Liu, H.; Sugiura, M.; Kono, K.; Milstien, S.; Kohama, T.; Spiegel, S. Functional characterization of human sphingosine kinase-1 (2000), FEBS Lett., 473, 81-84.
[Pitson 2001] Pitson, S.M.; Moretti, P.A.B.; Zebol, J.R.; Vadas, M.A.; D'Andrea, R.J.; Wattenberg, B.W. A point mutant of human sphingosine kinase 1 with increased catalytic activity (2001), FEBS Lett., 509, 169-173.
[Meacci 2004] Meacci, E.; Cencetti, F.; Donati, C.; Nuti, F.; Becciolini, L.; Bruni, P. Sphingosine kinase activity is required for sphingosine-mediated phospholipase D activation in C2C12 myoblasts (2004), Biochem. J., 381, 655-663.
[Kim 2005] Kim, J.W.; Kim, Y.W.; Inagaki, Y.; Hwang, Y.A.; Mitsutake, S.; Ryu, Y.W.; Lee, W.K.; Ha, H.J.; Park, C.S.; Igarashi, Y. Synthesis and evaluation of sphingoid analogs as inhibitors of sphingosine kinases (2005), Bioorg. Med. Chem., 13, 3475-3485.
[Kee 2005] Kee, T.H.; Vit, P.; Melendez, A.J. Sphingosine kinase signalling in immune cells (2005), Clin. Exp. Pharmacol. Physiol., 32, 153-161.
[Baumruker 2005] Baumruker, T.; Bornancin, F.; Billich, A. The role of sphingosine and ceramide kinases in inflammatory responses (2005), Immunol. Lett., 96, 175-185.
[Billich 2003] Billich, A.; Bornancin, F.; Devay, P.; Mechtcheriakova, D.; Urtz, N.; Baumruker, T. Phosphorylation of the immunomodulatory drug FTY720 by sphingosine kinases (2003), J. Biol. Chem., 278, 47408-47415.
[Kono 2007] Kono, Y.; Nishiuma, T.; Nishimura, Y.; Kotani, Y.; Okada, T.; Nakamura, S.; Yokoyama, M. Sphingosine kinase 1 regulates differentiation of human and mouse lung fibroblasts mediated by TGF-beta1 (2007), Am. J. Respir. Cell Mol. Biol., 37, 395-404.
[Cuvillier 2007] Cuvillier, O. Sphingosine kinase-1 - a potential therapeutic target in cancer (2007), Anticancer Drugs, 18, 105-110.
[Akao 2006] Akao, Y.; Banno, Y.; Nakagawa, Y.; Hasegawa, N.; Kim, T.J.; Murate, T.; Igarashi, Y.; Nozawa, Y. High expression of sphingosine kinase 1 and S1P receptors in chemotherapy-resistant prostate cancer PC3 cells and their camptothecin-induced up-regulation (2006), Biochem. Biophys. Res. Commun., 342, 1284-1290.
[Huwiler 2006] Huwiler, A.; Doell, F.; Ren, S.; Klawitter, S.; Greening, A.; Roemer, I.; Bubnova, S.; Reinsberg, L.; Pfeilschifter, J. Histamine increases sphingosine kinase-1 expression and activity in the human arterial endothelial cell line EA.hy 926 by a PKC-alpha-dependent mechanism (2006), Biochim. Biophys. Acta, 1761, 367-376.
[Francy 2007] Francy, J.M.; Nag, A.; Conroy, E.J.; Hengst, J.A.; Yun, J.K. Sphingosine kinase 1 expression is regulated by signalling through PI3K, AKT2, and mTOR in human coronary artery smooth muscle cells (2007), Biochim. Biophys. Acta, 1769, 253-265.
[Ma 2007] Ma, M.M.; Chen, J.L.; Wang, G.G.; Wang, H.; Lu, Y.; Li, J.F.; Yi, J.; Yuan,Y.J.; Zhang, Q.W.; Mi, J.; Wang, L.Sh.; Duan, H.F.; Wu, C.T. : Sphingosine kinase 1 participates in insulin signalling and regulates glucose metabolism and homeostasis in KK/Ay diabetic mice (2007), Diabetologia, 50, 891-900.
[Doell 2007] Doell, F.; Pfeilschifter, J.; Huwiler, A. Prolactin upregulates sphingosine kinase-1 expression and activity in the human breast cancer cell line MCF7 and triggers enhanced proliferation and migration (2007), Endocr. Relat. Cancer, 14, 325-335.
[Taha 2006a] Taha, T.A.; El-Alwani, M.; Hannun, Y.A.; Obeid, L.M. Sphingosine kinase-1 is cleaved by cathepsin B in vitro: Identification of the initial cleavage sites for the protease (2006), FEBS Lett., 580, 6047-6054.
[Leclerq 2006] Leclerq, T.M.; Pitson, S.M Cellular signalling by sphingosine kinase and sphingosine 1-phosphate (2006), IUBMB Life, 58, 467-472.
[Taha 2006b] Taha, T.A.; Hannun, Y.A.; Obeid, L.M. Sphingosine kinase: biochemical and cellular regulation and role in disease (2006), J. Biochem. Mol. Biol., 39, 113-131.
[Don 2007] Don, A.S.; Martinez-Lamenca, C.; Webb, W.R.; Proia, R.L.; Roberts, E.; Rosen, H. Essential requirement for sphingosine kinase 2 in a sphingolipid apoptosis pathway activated by FTY720 analogues (2007), J. Biol. Chem., 282, 15833-15842.
[Kusner 2007] Kusner, D.J.; Thompson, C.R.; Melrose, N.A.; Pitson, S.M.; Obeid, L.M.; Iyer, S.S. The localization and activity of sphingosine kinase 1 are coordinately regulated with actin cytoskeletal dynamics in macrophages (2007), J. Biol. Chem., 282, 23147-23162.
[Radeff-Huang 2007] Radeff-Huang, J.; Seasholtz, T.M.; Chang, J.W.; Smith, J.M.; Walsh, C.T.; Brown, J.H. Tumor necrosis factor-alpha-stimulated cell proliferation is mediated through sphingosine kinase-dependent Akt activation and cyclin D expression (2007), J. Biol. Chem., 282, 863-870.
[Zhi 2006] Zhi, L.; Leung, B.P.; Melendez, A.J. Sphingosine kinase 1 regulates pro inflammatory responses triggered by TNFalpha in primary human monocytes (2006), J. Cell. Physiol., 208, 109-115.
[Kohno 2006] Kohno, M.; Momoi, M.; Oo, M.L.; Paik, J.H.; Lee, Y.M.; Venkataraman, K.; Ai, Y.; Ristimaki, A.OP.; Fyrst, H.; Sano, H.; Rosenberg, D.; Saba, J.D.; Proia, R.L.; Hla1, T. Intracellular role for sphingosine kinase 1 in intestinal adenoma cell proliferation (2006), Mol. Cell. Biol., 26, 7211-7223.
[Paugh 2008a] Paugh, S.W.; Paugh, B.S.; Rahmani, M.; Kapitonov, D.; Almenara, J.A.; Kordula, T.; Milstien, S.; Adams, J.K.; Zipkin, R.E.; Grant, S.; Spiegel, S. A selective sphingosine kinase 1 inhibitor integrates multiple molecular therapeutic targets in human leukemia (2008), Blood, 112, 1382-1391.
[Paugh 2008b] Paugh, B.S.; Paugh, S.W.; Bryan, L.; Kapitonov, D.; Wilczynska, K.M.; Gopalan, S.M.; Rokita, H.; Milstien, S.; Spiegel, S.; Kordula, T. EGF regulates plasminogen activator inhibitor-1 (PAI-1) by a pathway involving c-Src, PKCdelta, and sphingosine kinase 1 in glioblastoma cells (2008), FASEB J., 22, 455-465.
[Kim 2008] Kim, H.L.; Sacket, S.J.; Han, M.; Im, D.S. Characterization of N,N,-dimethyl-D-erythro-sphingosine-induced apoptosis and signaling in U937 cells: independence of sphingosine kinase inhibition (2008), Prostaglandins Other Lipid Mediat., 86, 18-25.
[Leroux 2007] Leroux, M.E.; Auzenne, E.; Evans, R.; Hail, N.; Spohn, W.; Ghosh, S.C.; Farquhar, D.; McDonnell, T.; Klostergaard, J. Sphingolipids and the sphingosine kinase inhibitor, SKI II, induce BCL-2-independent apoptosis in human prostatic adenocarcinoma cells (2007), Prostate, 67, 1699-1717.
[Gamble 2009] Gamble, J.R.; Sun, W.Y.; Li, X.; Hahn, C.N.; Pitson, S.M.; Vadas, M.A.; Bonder, C.S. Sphingosine kinase-1 associates with integrin alphaVbeta3 to mediate endothelial cell survival (2009), Am. J. Pathol., 175, 2217-2225.
[Hayashi 2009] Hayashi, H.; Nakagami, H.; Takami, Y.; Koriyama, H.; Mori, M.; Tamai, K.; Sun, J.; Nagao, K.; Morishita, R.; Kaneda, Y. FHL-2 suppresses VEGF-induced phosphatidylinositol 3-kinase/Akt activation via interaction with sphingosine kinase-1 (2009), Arterioscler. Thromb. Vasc. Biol., 29, 909-914.
[Don 2009] Don, A.S.; Rosen, H. A lipid binding domain in sphingosine kinase 2 (2009), Biochem. Biophys. Res. Commun., 380, 87-92.
[Erez-Roman 2010] Erez-Roman, R.; Pienik, R.; Futerman, A.H. Increased ceramide synthase 2 and 6 mRNA levels in breast cancer tissues and correlation with sphingosine kinase expression (2010), Biochem. Biophys. Res. Commun., 391, 219-223.
[Xiang 2009] Xiang, Y.; Asmussen, G.; Booker, M.; Hirth, B.; Kane, J.L.; Liao, J.; Noson, K.D.; Yee, C. Discovery of novel sphingosine kinase 1 inhibitors (2009), Bioorg. Med. Chem. Lett., 19, 6119-6121.
[Li 2008a] Li, X.; Stankovic, M.; Bonder, C.S.; Hahn, C.N.; Parsons, M.; Pitson, S.M.; Xia, P.; Proia, R.L.; Vadas, M.A.; Gamble, J.R. Basal and angiopoietin-1-mediated endothelial permeability is regulated by sphingosine kinase-1 (2008), Blood, 111, 3489-3497.
[Guo 2008] Guo, Q.; Li, Q.; Liu, H.; Li, R.; Wu, C.; Wang, L. Sphingosine kinase 1 gene transfer reduces postoperative peritoneal adhesion in an experimental model (2008), Br. J. Surg., 95, 252-258.
[Ader 2008] Ader, I.; Brizuela, L.; Bouquerel, P.; Malavaud, B.; Cuvillier, O. Sphingosine kinase 1: a new modulator of hypoxia inducible factor 1alpha during hypoxia in human cancer cells (2008), Cancer Res., 68, 8635-8642.
[Kapitonov 2009] Kapitonov, D.; Allegood, J.C.; Mitchell, C.; Hait, N.C.; Almenara, J.A.; Adams, J.K.; Zipkin, R.E.; Dent, P.; Kordula, T.; Milstien, S.; Spiegel, S. Targeting sphingosine kinase 1 inhibits Akt signaling, induces apoptosis, and suppresses growth of human glioblastoma cells and xenografts (2009), Cancer Res., 69, 6915-6923.
[Yan 2008] Yan, G.; Chen, S.; You, B.; Sun, J. Activation of sphingosine kinase-1 mediates induction of endothelial cell proliferation and angiogenesis by epoxyeicosatrienoic acids (2008), Cardiovasc. Res., 78, 308-314.
[Limaye 2009b] Limaye, V.; Xia, P.; Hahn, C.; Smith, M.; Vadas, M.A.; Pitson, S.M.; Gamble, J.R. Chronic increases in sphingosine kinase-1 activity induce a pro-inflammatory, pro-angiogenic phenotype in endothelial cells (2009), Cell. Mol. Biol. Lett., 14, 424-441.
[Li 2008b] Li, J.; Guan, H.Y.; Gong, L.Y.; Song, L.B.; Zhang, N.; Wu, J.; Yuan, J.; Zheng, Y.J.; Huang, Z.S.; Li, M. Clinical significance of sphingosine kinase-1 expression in human astrocytomas progression and overall patient survival (2008), Clin. Cancer Res., 14, 6996-7003.
[Li 2009] Li, W.; Yu, C.P.; Xia, J.T.; Zhang, L.; Weng, G.X.; Zheng, H.Q.; Kong, Q.L.; Hu, L.J.; Zeng, M.S.; Zeng, Y.X.; Li, M.; Li, J.; Song, L.B. Sphingosine kinase 1 is associated with gastric cancer progression and poor survival of patients (2009), Clin. Cancer Res., 15, 1393-1399.
[Bergelin 2009] Bergelin, N.; Blom, T.; Heikkilae, J.; Loef, C.; Alam, C.; Balthasar, S.; Slotte, J.P.; Hinkkanen, A.; Toernquist, K. Sphingosine kinase as an oncogene: autocrine sphingosine 1-phosphate modulates ML-1 thyroid carcinoma cell migration by a mechanism dependent on protein kinase C-alpha and ERK1/2 (2009), Endocrinology, 150, 2055-2063.
[Sukocheva 2009] Sukocheva, O.; Wang, L.; Verrier, E.; Vadas, M.A.; Xia, P. Restoring endocrine response in breast cancer cells by inhibition of the sphingosine kinase-1 signaling pathway (2009), Endocrinology, 150, 4484-4492.
[Gude 2008] Gude, D.R.; Alvarez, S.E.; Paugh, S.W.; Mitra, P.; Yu, J.; Griffiths, R.; Barbour, S.E.; Milstien, S.; Spiegel, S. Apoptosis induces expression of sphingosine kinase 1 to release sphingosine-1-phosphate as a "come-and-get-me" signal (2008), FASEB J., 22, 2629-2638.
[Kawamori 2009] Kawamori, T.; Kaneshiro, T.; Okumura, M.; Maalouf, S.; Uflacker, A.; Bielawski, J.; Hannun, Y.A.; Obeid, L.M. Role for sphingosine kinase 1 in colon carcinogenesis (2009), FASEB J., 23, 405-414.
[Billich 2009] Billich, A.; Urtz, N.; Reuschel, R.; Baumruker, T. Sphingosine kinase 1 is essential for proteinase-activated receptor-1 signalling in epithelial and endothelial cells (2009), Int. J. Biochem. Cell Biol., 41, 1547-1555.
[Weigert 2009] Weigert, A.; Schiffmann, S.; Sekar, D.; Ley, S.; Menrad, H.; Werno, C.; Grosch, S.; Geisslinger, G.; Bruene, B. Sphingosine kinase 2 deficient tumor xenografts show impaired growth and fail to polarize macrophages towards an anti-inflammatory phenotype (2009), Int. J. Cancer, 125, 2114-2121.
[Sauer 2009] Sauer, L.; Nunes, J.; Salunkhe, V.; Skalska, L.; Kohama, T.; Cuvillier, O.; Waxman, J.; Pchejetski, D. Sphingosine kinase 1 inhibition sensitizes hormone-resistant prostate cancer to docetaxel (2009), Int. J. Cancer, 125, 2728-2736.
[Sobue 2008a] Sobue, S.; Nemoto, S.; Murakami, M.; Ito, H.; Kimura, A.; Gao, S.; Furuhata, A.; Takagi, A.; Kojima, T.; Nakamura, M.; Ito, Y.; Suzuki, M.; Banno, Y.; Nozawa, Y.; Murate, T. Implications of sphingosine kinase 1 expression level for the cellular sphingolipid rheostat: relevance as a marker for daunorubicin sensitivity of leukemia cells (2008), Int. J. Hematol., 87, 266-275.
[Anelli 2008] Anelli, V.; Gault, C.; Cheng, A.; Obeid, L. Sphingosine kinase 1 is up-regulated during hypoxia in U87MG glioma cells: Role of hypoxia-inducible factors 1 and 2 (2008), J. Biol. Chem., 283, 3365-3375.
[Paugh 2009] Paugh, B.S.; Bryan, L.; Paugh, S.W.; Wilczynska, K.M.; Alvarez, S.M.; Singh, S.K.; Kapitonov, D.; Rokita, H.; Wright, S.; Griswold-Prenner, I.; Milstien, S.; Spiegel, S.; Kordula, T. Interleukin-1 regulates the expression of sphingosine kinase 1 in glioblastoma cells (2009), J. Biol. Chem., 284, 3408-3417.
[Hong 2008] Hong, J.H.; Youm, J.K.; Kwon, M.J.; Park, B.D.; Lee, Y.M.; Lee, S.I.; Shin, D.M.; Lee, S.H. K6PC-5, a direct activator of sphingosine kinase 1, promotes epidermal differentiation through intracellular Ca2+ signaling (2008), J. Invest. Dermatol., 128, 2166-2178.
[Ren 2009] Ren, S.; Babelova, A.; Moreth, K.; Xin, C.; Eberhardt, W.; Doller, A.; Pavenstaedt, H.; Schaefer, L.; Pfeilschifter, J.; Huwiler, A. Transforming growth factor-beta2 upregulates sphingosine kinase-1 activity, which in turn attenuates the fibrotic response to TGF-beta2 by impeding CTGF expression (2009), Kidney Int., 76, 857-867.
[Schnitzer 2009] Schnitzer, S.E.; Weigert, A.; Zhou, J.; Bruene, B. Hypoxia enhances sphingosine kinase 2 activity and provokes sphingosine-1-phosphate-mediated chemoresistance in A549 lung cancer cells (2009), Mol. Cancer Res., 7, 393-401.
[Pchejetski 2008] Pchejetski, D.; Doumerc, N.; Golzio, M.; Naymark, M.; Teissie, J.; Kohama, T.; Waxman, J.; Malavaud, B.; Cuvillier, O. Chemosensitizing effects of sphingosine kinase-1 inhibition in prostate cancer cell and animal models (2008), Mol. Cancer Ther., 7, 1836-1845.
[Miller 2008] Miller, A.V.; Alvarez, S.E.; Spiegel, S.; Lebman, D.A. Sphingosine kinases and sphingosine-1-phosphate are critical for transforming growth factor beta-induced extracellular signal-regulated kinase 1 and 2 activation and promotion of migration and invasion of esophageal cancer cells (2008), Mol. Cell. Biol., 28, 4142-4151.
[Maceyka 2008] Maceyka, M.; Alvarez, S.E.; Milstien, S.; Spiegel, S. Filamin A links sphingosine kinase 1 and sphingosine-1-phosphate receptor 1 at lamellipodia to orchestrate cell migration (2008), Mol. Cell. Biol., 28, 5687-5697.
[Kamada 2009] Kamada, K.; Arita, N.; Tsubaki, T.; Takubo, N.; Fujino, T.; Soga, Y.; Miyazaki, T.; Yamamoto, H.; Nose, M. Expression of sphingosine kinase 2 in synovial fibroblasts of rheumatoid arthritis contributing to apoptosis by a sphingosine analogue, FTY720 (2009), Pathol. Int., 59, 382-389.
[Dayon 2009] Dayon, A.; Brizuela, L.; Martin, C.; Mazerolles, C.; Pirot, N.; Doumerc, N.; Nogueira, L.; Golzio, M.; Teissie, J.; Serre, G.; Rischmann, P.; Malavaud, B.; Cuvillier, O. Sphingosine kinase-1 is central to androgen-regulated prostate cancer growth and survival (2009), PLoS ONE, 4, e8048.
[Kono 2010] Kono, Y.; Nishiuma, T.; Okada, T.; Kobayashi, K.; Funada, Y.; Kotani, Y.; Jahangeer, S.; Nakamura, S.I.; Nishimura, Y. Sphingosine kinase 1 regulates mucin production via ERK phosphorylation (2010), Pulm. Pharmacol. Ther., 23, 36-42.
[Hengst 2010] Hengst, J.; Guilford, J.; Conroy, E.; Wang, X.; Yun, J. Enhancement of sphingosine kinase 1 catalytic activity by deletion of 21 amino acids from the COOH-terminus (2010), Arch. Biochem. Biophys., 494, 23-31.
[Lim 2011] Lim, K.G.; Tonelli, F.; Li, Z.; Lu, X.; Bittman, R.; Pyne, S.; Pyne, N.J. FTY720 analogues as sphingosine kinase 1 inhibitors: enzyme inhibition kinetics, allosterism, proteasomal degradation, and actin rearrangement in MCF-7 breast cancer cells (2011), J. Biol. Chem., 286, 18633-18640.
[Cho 2011] Cho, S.Y.; Lee, H.J.; Jeong, S.J.; Lee, H.J.; Kim, H.S.; Chen, C.Y.; Lee, E.O.; Kim, S.H. Sphingosine kinase 1 pathway is involved in melatonin-induced HIF-1alpha inactivation in hypoxic PC-3 prostate cancer cells (2011), J. Pineal Res., 51, 87-93.
[Baker 2013] Baker, D.; Pham, T.; Sparks, M. Structure and catalytic function of sphingosine kinases: analysis by site-directed mutagenesis and enzyme kinetics (2013), Biochim. Biophys. Acta, 1831, 139-146.
[Dickinson 2015] Dickinson, A.; Meyer, M.; Pawlak, E.; Gomez, S.; Jaspers, I.; Allbritton, N. Analysis of sphingosine kinase activity in single natural killer cells from peripheral blood (2015), Integr. Biol., 7, 392-401.
[Adada 2013] Adada, M.M.; Orr-Gandy, K.A.; Snider, A.J.; Canals, D.; Hannun, Y.A.; Obeid, L.M.; Clarke, C.J. Sphingosine kinase 1 regulates tumor necrosis factor-mediated RANTES induction through p38 mitogen-activated protein kinase but independently of nuclear factor kappaB activation (2013), J. Biol. Chem., 288, 27667-27679.
[Patwardhan 2015] Patwardhan, N.N.; Morris, E.A.; Kharel, Y.; Raje, M.R.; Gao, M.; Tomsig, J.L.; Lynch, K.R.; Santos, W.L. Structure-activity relationship studies and in vivo activity of guanidine-based sphingosine kinase inhibitors: discovery of SphK1- and SphK2-selective inhibitors (2015), J. Med. Chem., 58, 1879-1899.
[Tangadanchu 2020] Tangadanchu, V.K.R.; Jiang, H.; Yu, Y.; Graham, T.J.A.; Liu, H.; Rogers, B.E.; Gropler, R.; Perlmutter, J.; Tu, Z. Structure-activity relationship studies and bioactivity evaluation of 1,2,3-triazole containing analogues as a selective sphingosine kinase-2 inhibitors (2020), Eur. J. Med. Chem., 206, 112713 .
[Nishino 2019] Nishino, S.; Yamashita, H.; Tamori, M.; Mashimo, M.; Yamagata, K.; Nakamura, H.; Murayama, T. Translocation and activation of sphingosine kinase 1 by ceramide-1-phosphate (2019), J. Cell. Biochem., 120, 5396-5408 .
[Worrell 2019] Worrell, B.L.; Brown, A.M.; Santos, W.L.; Bevan, D.R. In silico characterization of structural distinctions between isoforms of human and mouse sphingosine kinases for accelerating drug discovery (2019), J. Chem. Inf. Model., 59, 2339-2351 .
[Imbert 2020] Imbert, C.; Montfort, A.; Fraisse, M.; Marcheteau, E.; Gilhodes, J.; Martin, E.; Bertrand, F.; Marcellin, M.; Burlet-Schiltz, O.; Peredo, A.G.; Garcia, V.; Carpentier, S.; Tartare-Deckert, S.; Brousset, P.; Rochaix, P.; Puisset, F.; Filleron, T.; Meyer, N.; Lamant, L.; Levade, T.; Segui, B.; Andrieu-Abadie, N.; Colacios, C. Resistance of melanoma to immune checkpoint inhibitors is overcome by targeting the sphingosine kinase-1 (2020), Nat. Commun., 11, 437 .